D-mannitol oxidase
Rhea reaction RHEA:59776

Enzyme classification: EC 1.1.3.40, D-mannitol oxidase
Equation: D-arabinitol + O2 = D-arabinose + H2O2
Left side:
- D-arabinitol: CHEBI:18333; formula C5H12O5, charge 0; SMILES OC[C@@H](O)C(O)[C@H](O)CO
- O2 [dioxygen]: CHEBI:15379; formula O2, charge 0; SMILES O=O
Right side:
- D-arabinose [D-arabinopyranose]: CHEBI:46994; formula C5H10O5, charge 0; SMILES OC1OC[C@@H](O)[C@@H](O)[C@@H]1O
- H2O2 [hydrogen peroxide]: CHEBI:16240; formula H2O2, charge 0; SMILES OO
Reaction SMILES (left to right): OC[C@@H](O)C(O)[C@H](O)CO.O=O>>OC1OC[C@@H](O)[C@@H](O)[C@@H]1O.[H]OO[H]
Status: approved, chemically balanced.

Literature: PMID:29529078, PMID:3519307
